RHO1 GDP-GTP exchange protein 2 (ROM2, YLR371W, UniProt P51862)

Organism: Saccharomyces cerevisiae S288C
General function: small GTPase mediated signal transduction
Specific function: Stimulates the exchange of RHO1 GDP-bound form into GTP-bound form.

Pathways
Stress-activated signalling pathways: cell wall stress test 1 (PW007861)

Gene Ontology
Function: signal transducer activity; establishment of cell polarity; phosphatidylinositol-4,5-bisphosphate binding; activation of GTPase activity; negative regulation of cAMP-mediated signaling; cellular bud tip; incipient cellular bud site; mating projection tip; positive regulation of endocytosis; regulation of fungal-type cell wall organization; small GTPase mediated signal transduction; Rho guanyl-nucleotide exchange factor activity; regulation of Rho protein signal transduction